Target: CPSF3
Organism: Homo sapiens
Identifier: Q9UKF6
Protein name: Cleavage and polyadenylation specificity factor subunit 3

Regulation collected from pathway and interaction resources:
1. CDC73 (Parafibromin) activates CPSF3 [SPIKE; PMID 19136632]
2. Signalling regulators without a cited paper, each activates CPSF3: AAAS, CSTF1, CSTF2, CSTF3, NUP153, NUP155, NUP188, NUP205, NUP210, NUP214, NUP35, NUP42, NUP43, NUP50, NUP85, NUP88, NUP93, NUP98, PABPN1, PIK3C3, POM121, RAE1, RANBP2, SEH1L, TPR [Wang]; NEK4 [PhosphoNetworks, Wang]
3. Binding partners, no direction known: CPSF1 [HINT, Wang; PMID 26496610, 35177536]; CPSF2 [HINT, Wang; PMID 18688255, 26496610, 32029631, 33961781, 35177536]; PAPOLA [HPRD, Wang; PMID 8302877]; WWOX [DOMINO, SPIKE; PMID 16055720]

Intercellular roles and location: intracellular